# Naperiglipron (USAN)
KEGG drug D13181

Properties:
* Formula: C33H26F2N4O4
* Exact mass: 580.1922
* Mol weight: 580.58

Efficacy:
* Antidiabetic, Antiobesity, Glucagon-like peptide 1 (GLP-1) receptor agonist

Targets:
* GLP1R

Pathways of the targets:
* cAMP signaling pathway (hsa04024)
* Neuroactive ligand-receptor interaction (hsa04080)
* Hormone signaling (hsa04081)
* Insulin secretion (hsa04911)

Class:
* Antidiabetic agent
* DG02044  Hypoglycemic agent
* DG01493  GLP-1 receptor agonist

Classification:
* Drug groups > Antidiabetic agent > DG02044  Hypoglycemic agent > DG01493  GLP-1 receptor agonist > DG03364  Naperiglipron
* Target-based classification of drugs > G Protein-coupled receptors > Secretin receptor family > Glucagon > GLP1R

Comment:
* Treatment of diabetes and chronic weight management
* Chemical structure group: DG03364

Cross-references:
* CAS: 2572566-11-9
* PubChem: 519518031
